SiNPs treatment on amino acid metabolism pathways in P70 pepper fruits during postharvest storage
Nano-silicon spraying enhances antioxidant defense and nutritional value in pepper fruits: a metabolomics insight. Yulin Liu, et al. BMC Plant Biol. 2026;26(NA). PMC12997676, F8

Effects of SiNPs treatment on amino acid metabolism pathways in P70 pepper fruits during postharvest storage. This pathway was modified based on the KEGG pathway database (ko01230) and the detected metabolites. The heatmap illustrates the log₂FC values of differential amino acid metabolites in each comparison group (LT-NP vs. LT, LT-NP vs. RT, and LT-NP vs. RT-NP). Red represents upregulated metabolites, and blue represents downregulated metabolites
